Reaction: L-Leucyl-L-arginyl-protein + a tRNALeu = L-Arginyl-protein + L-Leucyl-tRNA
Not balanced or not checked.

The same reaction in each source database:
- KEGG: L-Leucyl-tRNA + L-Arginyl-protein <=> tRNA(Leu) + L-Leucyl-L-arginyl-protein

Names: L-leucyl-tRNA(Leu):[protein] N-terminal L-arginine leucyltransferase; lysine/arginine leucyltransferase
EC numbers: 2.3.2.6 (lysine/arginine leucyltransferase)
Source identifiers: KEGG R11444
MetaNetX MNXR114739
